Organism: Homo sapiens

Regulation collected from pathway and interaction resources:
Signalling regulators without a cited paper, each acts on [this gene product]: TRIM24 [PhosphoPoint]
Binding partners, no direction known: EEF1A1 [HPRD, SPIKE; PMID 16169070]; SMAD4 [HPRD, SPIKE; PMID 15231748]

Intercellular roles and location: extracellular, intracellular, ligand, secreted

Target: PSG9
Identifier: Q00887
Protein name: Pregnancy-specific beta-1-glycoprotein 9